A lipid-related gene of Mus musculus (LIPID MAPS Proteome Database).

Similarity: Belongs to the nuclear hormone receptor family.
Similarity: Contains nuclear receptor DNA-binding domain.
GO function: retinoid X receptor binding (IDA); sequence-specific DNA binding (IEA); sequence-specific DNA binding transcription factor activity (IGI); steroid hormone receptor activity (IEA); thyroid hormone receptor activity (IEA); zinc ion binding (IEA)
GO process: bile acid metabolic process (IMP); regulation of transcription from RNA polymerase II promoter (IGI)
GO component: nucleus (IEA)
Domains: Nuclear hormone receptor, ligand-binding; Nuclear hormone receptor, ligand-binding, core; Steroid hormone receptor; Thyroid hormone receptor; Zinc finger, NHR/GATA-type; Zinc finger, nuclear hormone receptor-type

This is Nr1h4, nuclear receptor subfamily 1, group H, member 4 (Mus musculus).